OptFlux repository model iVW583: Cysteine metabolism
Organism: an organism that the file does not name
4 reactions and 4 genes.

1. serine O-acetyltransferase (749), EC 2.3.1.30
   ACCOA + SER ⇌ ASER + COA  (cytoplasm)
   Genes: G_0020

2. cysteine synthase (746), EC 2.5.1.47
   ASER + H2S → AC + CYS  (cytoplasm)
   Genes: Contig1075.orf1

3. cysteine synthase (747), EC 2.5.1.47
   ASER + H2S → AC + CYS  (cytoplasm)
   Genes: Contig1553.orf4

4. cysteine synthase (748), EC 2.5.1.47
   ASER + H2S → AC + CYS  (cytoplasm)
   Genes: Contig1854.orf5

Genes: Contig1075.orf1, Contig1553.orf4, Contig1854.orf5, G_0020